Reaction: 2-oxoaldehyde (MNXM2605) + NADP(+) (MNXM5) + H2O (WATER) = a 2-oxo acid + NADPH (MNXM738702)
Not balanced or not checked.

The same reaction in each source database:
- KEGG: 2-Oxoaldehyde + NADP+ + H2O <=> 2-Oxo acid + NADPH + H+
- MetaCyc: 2-oxoaldehyde + H2O + NADP+ = a 2-oxo carboxylate + NADPH + 2 H+

Names: 2-oxoaldehyde:NADP+ oxidoreductase; 2-oxoaldehyde dehydrogenase (NADP(+))
EC numbers: 1.2.1.49 (2-oxoaldehyde dehydrogenase (NADP(+)))
Source identifiers: KEGG R01338, MetaCyc 2-OXOALDEHYDE-DEHYDROGENASE-NADP+-RXN
MetaNetX MNXR147247
